N-Acyl-D-glutamate (cpd03814) in ModelSEED biochemistry

formula C6H6NO5R, charge -2, mass 173.0; SMILES *C(=O)N[C@@H](CCC(=O)[O-])C(=O)[O-]

Synonyms: N-(long-chain-fatty-acyl)-L-glutamate; an N-acyl-D-glutamate

KEGG C06379; MetaCyc N-ACYL-D-GLUTAMATE; ChEBI 17583

Consumed in:
- H2O + H+ + N-Acyl-D-glutamate <=> Carboxylic acid + D-Glutamate (rxn01155, EC 3.5.1.82)
- H2O + H+ + N-Acyl-D-glutamate <=> D-Glutamate + Carboxylates (rxn18172, EC 3.5.1.82)
- H2O + H+ + N-Acyl-D-glutamate <=> L-Glutamate + Carboxylic acid (rxn49147)